Reaction: CO2 + aminoacetaldehyde = H(+) + 2-aminomalonate semialdehyde
Mass and charge balanced.

The same reaction in each source database:
- BiGG: Aminoacetaldehyde + CO2 CO2 = 2-Aminomalonate semialdehyde + H+
- KEGG: 2-Aminomalonate semialdehyde <=> Aminoacetaldehyde + CO2
- MetaCyc: 3-oxo-L-alanine + H+ => 2-aminoacetaldehyde + CO2
- Rhea: 2-aminomalonate semialdehyde + H(+) = aminoacetaldehyde + CO2
- ModelSEED: H+ + 2-Aminomalonate semialdehyde = CO2 + Aminoacetaldehyde

Names: Aminoacetaldehyde CO2 ligase spontaneous reaction; R06830; serine 3-dehydrogenase (NADP(+)); L-serine 3-dehydrogenase (NAD(+))
EC numbers: 1.1.1.276 (serine 3-dehydrogenase (NADP(+))); 1.1.1.387 (L-serine 3-dehydrogenase (NAD(+)))
Source identifiers: BiGG AALDCDLsi, KEGG R06830, MetaCyc RXN-16002, Rhea 43624, ModelSEED rxn04645
MetaNetX MNXR110575
